# presqualene-diphosphate diphosphate-lyase (reducing, squalene-forming)
KEGG reaction R02872

## Equation
Presqualene diphosphate + NADPH + H+ <=> Diphosphate + Squalene + NADP+

## Compounds
NADPH (C00005, C21H30N7O17P3)
NADP+ (C00006, C21H29N7O17P3)
Diphosphate (C00013, H4P2O7)
H+ (C00080, H)
Squalene (C00751, C30H50)
Presqualene diphosphate (C03428, C30H52O7P2)

## Substrate-product pairs
NADPH / NADP+ (RC00001)
Squalene / Presqualene diphosphate (RC00796)

## Pathways
Steroid biosynthesis (map00100)
Sesquiterpenoid and triterpenoid biosynthesis (map00909)
Metabolic pathways (map01100)
Biosynthesis of secondary metabolites (map01110)

## Modules
Cholesterol biosynthesis, FPP => cholesterol (M00101)
Ergocalciferol biosynthesis, FPP => ergosterol/ergocalciferol (M00102)

## Enzymes
Botryococcus squalene synthase (EC 1.3.1.96)
squalene synthase (EC 2.5.1.21)

## Orthologs
farnesyl-diphosphate farnesyltransferase (FDFT1, K00801): human FDFT1; budding yeast ERG9; Arabidopsis SQS1, SQS2

## Comment
the second step of two-step reaction (see R06223, R00702+R02872)
following after R00702

## Cross-references
RHEA: 22231 22235
